Pathway: dTDP-L-rhamnose biosynthesis
Organism: Escherichia coli

Class: Carbohydrate biosynthesis

Member: dTDP-glucose 4,6-dehydratase, gene rfbB, UniProt P55293, EC 4.2.1.46
  dTDP-alpha-D-glucose = dTDP-4-dehydro-6-deoxy-alpha-D-glucose + H2O [RHEA:17221]
  Cofactors: NAD(+)
  Function: Catalyzes the dehydration of dTDP-D-glucose to form dTDP-6-deoxy-D-xylo-4-hexulose via a three-step process involving oxidation, dehydration and reduction.
  Evidence for the pathway: experimental (PMID:7559340)
Member: dTDP-4-dehydrorhamnose reductase, gene rfbD, UniProt Q46769, EC 1.1.1.133
  dTDP-beta-L-rhamnose + NADP(+) = dTDP-4-dehydro-beta-L-rhamnose + NADPH + H(+) [RHEA:21796]
  Cofactors: Mg(2+)
  Function: Involved in the biosynthesis of the dTDP-L-rhamnose which is an important component of lipopolysaccharide (LPS) (PubMed:7559340). Catalyzes the reduction of dTDP-6-deoxy-L-lyxo-4-hexulose to yield dTDP-L-rhamnose (By similarity). RmlD uses NADH and NADPH nearly equally well (By similarity).
  Evidence for the pathway: curator inference (PMID:7559340)
Member: Glucose-1-phosphate thymidylyltransferase, gene rmlA, UniProt P55253, EC 2.7.7.24
  dTTP + alpha-D-glucose 1-phosphate + H(+) = dTDP-alpha-D-glucose + diphosphate [RHEA:15225] PMID:7559340
  Cofactors: Mg(2+)
  Function: Catalyzes the formation of dTDP-glucose, from dTTP and glucose 1-phosphate, as well as its pyrophosphorolysis.
  Evidence for the pathway: by similarity
